Fenitrothion
Anopheles gambiae, Comparative Toxicogenomics Database, MeSH D005278

Interactions in context:
- ACE-1 protein mutant form results in decreased susceptibility to Fenitrothion (PMID 25471264)
- PARA protein mutant form promotes the reaction [ACE-1 protein mutant form results in decreased susceptibility to Fenitrothion] (PMID 25471264)
- ACE1 gene mutant form results in decreased susceptibility to Fenitrothion (PMID 17915512)
